EC 1.16.1.2: diferric-transferrin reductase (BRENDA)
Reaction: Transferrin[Fe(II)]2 + NAD+ + H+ = Transferrin[Fe(III)]2 + NADH
Class: Oxidoreductases > Oxidizing metal ions > With NAD+ or NADP+ as acceptor
Synonyms: diferric transferrin reductase, NADH diferric transferrin reductase, transferrin reductase
KEGG pathways: Porphyrin metabolism

Protein in Rattus norvegicus: studied in [Sun 1987a, Sun 1987b]
Natural substrates and products in Rattus norvegicus: transferrin[Fe(III)]2 + NADH -> transferrin[Fe(II)]2 + NAD+ (reduction of diferric transferrin at the cell surface may be an important function for diferric transferrin in stimulation of cell growth) [Sun 1987a]; transferrin[Fe(III)]2 + NADH -> transferrin[Fe(II)]2 + NAD+ (role in iron transport) [Sun 1987a]
Substrates and products in Rattus norvegicus: ferritin[Fe(III)] + NADH -> ferritin[Fe(II)] + NAD+ [Sun 1987a, Sun 1987b]; transferrin[Fe(II)]2 + NAD+ + H+ <=> transferrin[Fe(III)]2 + NADH [Sun 1987a]; transferrin[Fe(III)]2 + NADH -> transferrin[Fe(II)]2 + NAD+ [Sun 1987a, Sun 1987b]
Cofactors in Rattus norvegicus: NADH (preferred electron donor) [Sun 1987a]; NADPH (about 50% of the activity with NADH) [Sun 1987a]; NADH [Sun 1987b]
Metals and ions in Rattus norvegicus: K+ (potassium phosphate buffer leads to a slightly higher activity than sodium phosphate buffer) [Sun 1987a]
Activators (+) in Rattus norvegicus: 3-[(3-cholamidopropyl)dimethylammonio]-1-propanesulfonate (detergent, activates) [Sun 1987a]
Inhibitors (-) in Rattus norvegicus: adriamycin [Sun 1987a]; amiloride [Sun 1987a]; apotransferrin [Sun 1987a]; Atebrin [Sun 1987a]; Chloroquinone [Sun 1987a]; sensitive to treatment with trypsin [Sun 1987a]; all-trans retinoic acid [Sun 1987b]
KM in Rattus norvegicus: 0.0061 mM for NADH [Sun 1987a]; 0.033 mM for Transferrin[Fe(II)]2 [Sun 1987a]
Specific activity in Rattus norvegicus: 0.0057 µmol/min/mg [Sun 1987a]
Localisation in Rattus norvegicus: cytoplasmic membrane [Sun 1987a, Sun 1987b]; low activity in the membranes of Golgi apparatus, endoplasmic reticulum and mitochondria, about 10% of the activity in the plasma membrane [Sun 1987a]
Source tissue in Rattus norvegicus: liver [Sun 1987a, Sun 1987b]
pH optimum in Rattus norvegicus: 8.5 [Sun 1987a]
pH range in Rattus norvegicus: 7-10 (pH 7.0: about 40% of activity maximum, pH 10.0: about 35% of activity maximum) [Sun 1987a]

Protein in Mycobacterium avium subsp. paratuberculosis: studied in [Homuth 1998]
Reaction and mechanism in Mycobacterium avium subsp. paratuberculosis: transferrin[Fe(II)]2 + NAD+ + H+ = transferrin[Fe(III)]2 + NADH (amino acid composition) [Homuth 1998]
Substrates and products in Mycobacterium avium subsp. paratuberculosis: ferric ammonium citrate + NADH -> ferrous ammonium citrate + NAD+ [Homuth 1998]; ferritin[Fe(III)] + NADH -> ferritin[Fe(II)] + NAD+ [Homuth 1998]; transferrin[Fe(III)]2 + NADH -> transferrin[Fe(II)]2 + NAD+ [Homuth 1998]
Cofactors in Mycobacterium avium subsp. paratuberculosis: NADH (dependent on, highest activity at about 0.1 mM) [Homuth 1998]
Metals and ions in Mycobacterium avium subsp. paratuberculosis: Mg2+ (activates and stabilizes) [Homuth 1998]
Inhibitors (-) in Mycobacterium avium subsp. paratuberculosis: sensitive to proteinase K treatment [Homuth 1998]
KM in Mycobacterium avium subsp. paratuberculosis: 0.213 mM for ferric ammonium citrate [Homuth 1998]
Localisation in Mycobacterium avium subsp. paratuberculosis: extracellular [Homuth 1998]; enzyme is found intracellular in Mycobacterium paratuberculosis infected bovine gut tissue [Homuth 1998]
Molecular weight in Mycobacterium avium subsp. paratuberculosis: 17000 Da (immunoblotting analysis) [Homuth 1998]
pH optimum in Mycobacterium avium subsp. paratuberculosis: 5-10 [Homuth 1998]
Temperature optimum in Mycobacterium avium subsp. paratuberculosis: 37 °C [Homuth 1998]

Protein in Plasmodium falciparum: malaria parasite, erythrocytes infected with Plasmodium falciparum [Fry 1989]
Natural substrates and products in Plasmodium falciparum: transferrin[Fe(III)]2 + NADH -> transferrin[Fe(II)]2 + NAD+ (enzyme of the malaria parasite Plasmodium falciparum together with parasite-derived transferrin receptor in the erythrocyte membrane forms a transferrin receptor-mediated uptake mechanism of iron) [Fry 1989]
Substrates and products in Plasmodium falciparum: ferritin[Fe(III)] + NADH -> ferritin[Fe(II)] + NAD+ [Fry 1989]; transferrin[Fe(III)]2 + NADH -> transferrin[Fe(II)]2 + NAD+ [Fry 1989]
Cofactors in Plasmodium falciparum: NADH [Fry 1989]
Inhibitors (-) in Plasmodium falciparum: apotransferrin [Fry 1989]; sensitive to treatment with trypsin [Fry 1989]
Localisation in Plasmodium falciparum: cytoplasmic membrane (erythrocytes infected with Plasmodium falciparum, synthesis and incorporation of the enzyme by the intraerythrocytic parasite) [Fry 1989]
Source tissue in Plasmodium falciparum: erythrocyte (infected with Plasmodium falciparum, synthesis of the enzyme by the intraerythrocytic parasite) [Fry 1989]

Protein in Homo sapiens: studied in [Sun 1987b]
Substrates and products in Homo sapiens: ferritin[Fe(III)] + NADH -> ferritin[Fe(II)] + NAD+ [Sun 1987b]; transferrin[Fe(III)]2 + NADH -> transferrin[Fe(II)]2 + NAD+ [Sun 1987b]
Cofactors in Homo sapiens: NADH [Sun 1987b]
Inhibitors (-) in Homo sapiens: all-trans retinoic acid [Sun 1987b]; retinol and retinyl acetate have very little inhibitory effect [Sun 1987b]
Localisation in Homo sapiens: cytoplasmic membrane [Sun 1987b]
Source tissue in Homo sapiens: HeLa cell [Sun 1987b]; liver [Sun 1987b]

References:
[Fry 1989] Fry, M. Diferric transferrin reductase in Plasmodium falciparum-infected erythrocytes (1989), Biochem. Biophys. Res. Commun., 158, 469-473.
[Sun 1987a] Sun, I.L.; Navas, P.; Crane, F.L.; Morre, D.J.; Löw, H. NADH diferric transferrin reductase in liver plasma membrane (1987), J. Biol. Chem., 262, 15915-15921.
[Sun 1987b] Sun, I.L.; Toole-Simms, W.; Crane, F.L.; Golub, E.S.; Diaz de Pagan, T.; Morre, D.J.; Löw, H. Retinoic acid inhibition of transplasmalemma diferric transferrin reductase (1987), Biochem. Biophys. Res. Commun., 146, 976-982.
[Homuth 1998] Homuth, M.; Valentin-Weigand, P.; Rohde, M.; Gerlach, G.F. Identification and characterization of a novel extracellular ferric reductase from Mycobacterium paratuberculosis (1998), Infect. Immun., 66, 710-716.